Kindlin-3/leupaxin complex regulates paxillin tyrosine phosphorylation and podosome stability
A kindlin-3–leupaxin–paxillin signaling pathway regulates podosome stability. Sarah Klapproth, et al. J Cell Biol. 2019 Oct 7;218(10):3436-3454. PMC6781449, Figure 10

A kindlin-3/leupaxin complex regulates paxillin tyrosine phosphorylation and podosome stability. Kindlin-3/leupaxin interaction is independent of integrin binding. However, kindlin-3 targets leupaxin into the podosome adhesion complex. In contrast, paxillin recruitment to podosomes occurs independent of kindlin-3. The recruitment of leupaxin into podosomes enables the tyrosine phosphatase PTP-PEST to dephosphorylate paxillin at Y31 and Y118, resulting in increased podosome lifetime and stability. PH, pleckstrin homology domain.

Text mining of the figure suggests these Homo sapiens genes: F2, F3, LIM2
